Possible Homo sapiens genes, matched automatically to the figure's text: STAT1, TRADD, TRAF2, SMAD7, SMAD2, SMAD3, TF

Caption: Regulation of Janus activated kinase (JAK)-Stat and nuclear factor kappa B (NFκB) signaling by TGFβ through MKP-1. Modulation of Interferon gamma (IFNγ)- and Interleukin 1β (IL1β)- induced signaling pathways (as models of inflammatory activation) by TGFβ1 reveals, at least partially, the anti-inflammatory effects of TGFβ1. IFNγ activates JAK- signal transducer and activator of transcription-type-1 (STAT1) pathway, increasing pSTAT1tyr, pERKs and to a lesser extent pP38. ERK and P38 MAPKs potentiate STAT1 activation by phosphorylation of a serine residue. IFNγ-induced signaling pathway inhibits Smad signaling by increasing synthesis of its endogenous inhibitor Smad7. TGFβ1 is also able to activate MAPKs. Particularly, TGFβ1 can activate ERK and P38 and also, through the activation of the Smad3 pathway, induces an increase in MKP-1 expression. Particularly in microglia, TGFβ1 inhibits IFNγ-induced STAT1 activation via a MKP-1-mediated inhibition of ERK1/2. Cytokines, such as IL1β induces activation of glial cells and the production of TNFα and nitric oxide (NO) through the activation of P38 and NFκB pathways. TGFβ1, by inducing an increase in MKP-1 levels, inhibits P38 and NFκB pathways, reducing production of TNFα and NO. In aging, there are increased levels of IFNγ, inhibiting activation of the TGFβ1-Smad signaling pathway, as well as reducing induction of MKP-1, which will result in a decreased regulation of MAPKs and NFκB pathways. An alternative pathway observed in aging leads to atypical TGFβ1 signaling that through inducing sequestering of IκB, induces activation of NFκB. Furthermore, age-related inflammation and increased production of reactive oxygen species (ROS) are strong activators of NFκB.
Paper: Role of TGFβ signaling in the pathogenesis of Alzheimer’s disease. Rommy von Bernhardi, et al. Front Cell Neurosci. 2015;9:426. PMC4623426, F4
Pathway figure: Regulation of Janus activated kinase (JAK)-Stat and nuclear factor kappa B (NFKB) signaling by TGFB through MKP-1
